Candidate Homo sapiens genes, from OCR of the figure and alias matching: SLC22A17, TFPI, BPIFA4P, AIR, AIRN, SPRING1, TRIM9

Caption: (A) Miniaturized (EPI 1:4) vocal fold replica mimicking infant phonation. Airflow induces oscillation in a silicone structure with the hydrogel, where 3T3 cells are embedded. The zoomed-in view illustrates the viscoelastic microenvironment modeled by spring-damper elements, representing cell–matrix interactions under vibration. (B) Structural diagrams of the EPI and EPI 1:2 larynx replicas, showing key components including the rubber-based vocal folds, acrylic support, bolts, subglottal chamber, and airflow pathway. (C) Schematic comparison of model sizes corresponding to different developmental stages—adult (EPI), child (EPI 1:2), and infant (EPI 1:4)—illustrated with age-matched cartoon figures. (D) Experimental phonation setup including a compressor, pressure gauge, airflow meter, sound level meter, and DAQ system. (E) EPI 1:4 replica with cross-sectional imaging (A–A′) displaying tissue placement (ring and sphere), geometric measurements, and spatial coordinate axes (X, Y, Z). The scaled-down models are designed to mimic age-specific vocal fold mechanics
Paper: A hybrid vocal fold phonatory platform for pediatric phonation modeling. Leila Donyaparastlivari, et al. Front Bioeng Biotechnol. 2026 Jan 21;13(NA). PMC12895111, F1
Pathway figure: Miniaturized (EPI 1:4) vocal fold replica mimicking infant phonation
